Foxp1: innate immunity interactions
Curated in InnateDB. Organism: Mus musculus.

- Foxp1 physically associates with Arg2 promoter (physical association; Arg2 DNA). chromatin immunoprecipitation assay, epithelial cell, lung, PMID 22675208
- Foxp1 transcriptionally downregulates the Il6 promoter (transcriptional regulation; Il6 DNA). chromatin immunoprecipitation assay, lung, PMID 20185820
- Gatad2b directly interacts with Foxp1 (direct interaction). pull down, PMID 20185820
- Gatad2b physically associates with Foxp1 (physical association). anti tag coimmunoprecipitation, epithelial cell, embryonic kidney cell line, PMID 20185820
- Hdac2 physically associates with Foxp1 (physical association). anti tag coimmunoprecipitation, epithelial cell, embryonic kidney cell line, PMID 20185820